Steroidogenic pathway
Homo sapiens pathway, WikiPathways WP4463
Classified as: estradiol biosynthetic pathway; granulosa cell; theca cell

This pathway describes the production of female sex steroid hormones, which is known as steroidogenesis. Two cell types are involved: theca and granulosa cells.
The final product for this pathway are estrogens (among others 17-beta-estradiol), which are produced from cholesterol.
In the theca cell, this process is controlled by the luteinizing hormone (LH), after which androgen molecules diffuse into the granulosa cells.
When the follicles reach maturity, the follicle-stimulating hormone (FSH) stimulates the granulosa cell to convert androgens to estrogens.

How the pathway is wired:
- (CGA, LHB) binds Receptor?
- HSD17B1 binds Receptor?
- LDL binds Receptor?
- ATP is converted to cAMP (catalysed by AC)
- Cholesterol is converted to Pregnenolone (catalysed by CYP11A1)
- Pregnenolone is converted to Progesterone (catalysed by HSD3B1)
- Progesterone leads to Progesterone
- Progesterone is converted to Androstenedione (catalysed by CYP17A1)
- Androstenedione leads to Androstenedione
- Androstenedione is converted to Testosterone (catalysed by HSD17B1)
- Androstenedione is converted to Estrone (catalysed by CYP19A1)
- Estrone + cAMP + Aromatase (CYP19A1) is converted to Estradiol (catalysed by HSD17B1)
- Testosterone leads to Testosterone
- Testosterone is converted to Estradiol (catalysed by CYP19A1)
- Cholesterol leads to Cholesterol (catalysed by STAR)
- Cholesterol + cAMP is converted to Pregnenolone (catalysed by CYP11A1)
- Pregnenolone is converted to DHEA (catalysed by CYP17A1)
- DHEA is converted to Androstenedione (catalysed by HSD3B1)
- [FSH siganlling pathway] leads to FSH
- FSH binds Receptor?

Members (8): CGA, CYP19A1, STAR, CYP11A1, HSD3B1, CYP17A1, HSD17B1, LHB

Compounds: Cholesterol (CHEBI:16113), FSH (CHEBI:81569), ATP (CHEBI:15422), Pregnenolone (CHEBI:16581), DHEA (CHEBI:28689), Progesterone (CHEBI:17026), Androstenedione (CHEBI:16422), Testosterone (CHEBI:17347), Estrone (CHEBI:17263), Estradiol (CHEBI:23965), cAMP (HMDB00058)

Linked pathways: FSH siganlling pathway
Diagram labels: Theca Cell; Granulosa Cell
Notes on components:
- CGA: aka luteinizing hormone
- LDL: aka low-density lipoproteins
- FSH: aka follicle-stimulating hormone
- HSD17B1: aka luteinizing hormone
- AC: aka adenylate cyclase
- LHB: aka luteinizing hormone
References:
- Patel S et al. (2015) Effects of Endocrine-Disrupting Chemicals on the Ovary. Biol Reprod. PMID 26063868